# Camizestrant (JAN/USAN)
KEGG drug D12049

Properties:
- Formula: C24H28F4N6
- Exact mass: 476.2312
- Mol weight: 476.51

Efficacy:
- Antineoplastic, Selective estrogen receptor degrader

Targets:
- NR3A1 (ESR1)

Pathways of the targets:
- Estrogen signaling pathway (hsa04915)
- Pathways in cancer (hsa05200)

Class:
- Hormonal agent
- DG01619  Estrogen receptor antagonist/modulator
- DG01621  Selective estrogen receptor modulator

Classification:
- Anatomical Therapeutic Chemical (ATC) classification > L ANTINEOPLASTIC AND IMMUNOMODULATING AGENTS > L02 ENDOCRINE THERAPY > L02B HORMONE ANTAGONISTS AND RELATED AGENTS > L02BA Anti-estrogens > L02BA05 Camizestrant
- Drug groups > Hormonal agent > DG01619  Estrogen receptor antagonist/modulator > DG01621  Selective estrogen receptor modulator
- Target-based classification of drugs > Nuclear receptors > Estrogen like receptors > Estrogen receptor > NR3A1 (ESR1)

Comment:
- Treatment of HR+ breast cancers
- ATC code: L02BA05

Cross-references:
- CAS: 2222844-89-3
- PubChem: 497620462
